Curated chemical-gene interactions, Comparative Toxicogenomics Database
Organism: Chrysemys picta bellii

The compound results in increased expression of mRNA:
- AIMP2, APOE, ATP5F1C, ATP5MC1, ATP5MG, ATP5PB, ATP5PO, ATP6V0B, B3GNT8, BAD, BZW2, CALB1, CCNQ, CHURC1, CKB, COPZ1, CUTA, DCTN6, DCTPP1, DHRS7, DPM3, DUSP23, EARS2, EIF2B4, EIF4E1B, EIPR1, ELMOD1, ELOB, EMG1, EXOSC1, FCF1, G6PD, GAPDH, GINS2, GPX2, HAUS7, HAX1, HHATL, HIGD1B, HSCB, HSD17B10, HTRA1, HTRA2, IDH2, INO80E, KLHDC8B, LAGE3, LGALS1, LHFPL5, LSM2, LYRM4, MCM5, MEPCE, MGST3, MRPL12, MRPL14, MRPL16, MRPL21, MRPL32, MRPL51, MRPL54, MRPS15, MRPS24, MTX1, NAGK, ND5, NDUFA11, NDUFA12, NDUFA2, NDUFA7, NDUFAB1, NDUFAF7, NDUFB4, NDUFB6, NDUFC2, NDUFS4, NDUFV2, NEU1, NFKBIL1, NUDT5, NUGGC, ODC1, PDF, PDZD11, PFDN1, PFDN2, PGAM2, PIH1D1, POLR2G, PPCS, PPDPF, PPOX, PPP1R14B, PPP1R15A, PPP1R3F, PREB, PSENEN, PSMA5, PTRHD1, QARS1, RGCC, RPF2, RPL18A, RPL37A, RPS13, RPS2, RPS23, RPS29, RPSA, RPUSD4, RRS1, S100A10, S100A13, SAE1, SDHAF4, SH3GL3, SMDT1, SMIM11, SMIM8, SMPD1, SNRPG, SWI5, TFPT, THOC7, TIMM10, TIMM17B, TMEM147, TMEM258, TMEM60, TP53, TP53I13, TPP1, TYW5, UBL4A, UFC1, UROD, VPS26C, ZNF488, ZNHIT2 (PMID 28159858)

The compound results in decreased expression of mRNA:
- ANKUB1, ANO5, AQP4, BTAF1, COL7A1, CPNE3, DISP3, EVC, FAM13A, GGT7, GNA13, GNE, GPR161, HIF3A, IFFO2, ITPK1, LEPROT, LURAP1, MFSD6L, MTMR9, MYRF, NDRG4, NFRKB, PIGA, PIGZ, PLEKHG1, PNPLA2, PSKH1, PTH1R, RAD54L2, RIMS3, RNF38, RUNX1T1, SLC6A12, SNTB2, TMED8, TMEM67, TNRC6A, TRERF1, VPS53, VWA3B, WWC2, ZBTB16, ZHX3, ZNF217, ZNF654 (PMID 28159858)

Compound: bisphenol A (MeSH C006780)
